PPP2R5D (Homo sapiens): relations recorded in PhosphoSitePlus

PPP2R5D has its phosphorylation controlled by CHEK1 [PMID 9688562, 17110335]; PRKACA [PMID 9688562, 17110335, 18669648, 19651622, 20068231, 20363803 and 30 more].
PPP2R5D has its state changed by PRKACA [PMID 9688562, 11050161, 17110335, 18669648, 19651622, 20068231 and 31 more].